Neuraminidase (gene NA, UniProt Q809V0, HMDBP14416)

Organism: Influenza A virus (A/Silky Chicken/Hong Kong/SF189/01 (H5N1))
EC: 3.2.1.18
Specific function: Catalyzes the removal of terminal sialic acid residues from viral and cellular glycoconjugates. Cleaves off the terminal sialic acids on the glycosylated HA during virus budding to facilitate virus release. Additionally helps virus spread through the circulation by further removing sialic acids from the cell surface. These cleavages prevent self-aggregation and ensure the efficient spread of the progeny virus from cell to cell. Otherwise, infection would be limited to one round of replication. Described as a receptor-destroying enzyme because it cleaves a terminal sialic acid from the cellular receptors. May facilitate viral invasion of the upper airways by cleaving the sialic acid moieties on the mucin of the airway epithelial cells. Likely to plays a role in the budding process through its association with lipid rafts during intracellular transport. May additionally display a raft-association independent effect on budding. Plays a role in the determination of host range restriction on replication and virulence. Sialidase activity in late endosome/lysosome traffic seems to enhance virus replication.
Domains: Neur (PF00064)

Gene Ontology:
Biological process: carbohydrate metabolic process; viral budding from plasma membrane
Cellular component: integral to membrane; host cell plasma membrane; virion membrane
Molecular function: metal ion binding; exo-alpha-(2->3)-sialidase activity; exo-alpha-(2->6)-sialidase activity; exo-alpha-(2->8)-sialidase activity

References:
PMID 12077307